SynGO synapse annotation of Rab7
GO-CAM causal activity model. Organism: Mus musculus.
Rationale: Rab4 is an early endosome marker, Rab7 is a marker for late endosomes (Zerial and McBride, 2001. PMID:11252952). HA-GluA2 on the cell surface of living neurons was first labelled with an anti-HA antibody and NMDA was then applied to the neurons to induce HA-GluA2 endocytosis. The anti-HA antibody remaining on the cell surface was then removed by acid treatment; thus, the population of HA-GluA2 that was endocytosed by the NMDA treatment and recycled to the cell surface within 30 min could be specifically visualized. AP-3A generally mediates the transport of membrane proteins from early endosomes to late endosomes/lysosomes5. Thus, Stargazin/STG (gene=Cacng2) may regulate AMPA receptor trafficking to this pathway by binding to AP-3A. To test this hypothesis, we examined the location of STG following the NMDA treatment using an early endosome marker, Rab4, tagged with green fluorescent protein (GFP) and a late endosome/lysosome marker, Rab7, tagged with GFP, in hippocampal neurons. 3 min after NMDA treatment, STGwt and STGDAP3, but not STGDAP2, co-localized well with GFP-Rab4 (Fig. 6c,e), indicating that STGDAP2, which did not interact with AP-2 (Fig. 3a,b), was not endocytosed. By 10 min after the NMDA treatment, STGwt, STGDAP3 and STGDAP2 no longer co-localized with GFP-Rab4 (Fig. 6c,e); instead, STGwt started to co-localize with GFP-Rab7 but STGDAP3 and STGDAP2 did not (Fig. 6d,f). The interaction between Stargazin (Cacng2) and AP-3A was required for late endosome/lysosome (marked by Rab7) trafficking of AMPA receptors to prevent them from recycling to the cell surface (Figs 4-6).. Experimental description: M&M: "Culture of hippocampal neurons Hippocampi dissected from E16-E17 ICR mice were treated with" First author Shinji Matsuda provided details for the GFP proteins by email; "We used 'mouse Rab4A' and 'mouse Rab7A' as GFP fusion proteins."
Gene products: Rab7

Annotated activities:
1. activity of Rab7 [PMID 24217640]
   part of: neurotransmitter receptor transport, postsynaptic endosome to lysosome (occurs in glutamatergic synapse (part of hippocampal formation)) [PMID 24217640]